MNXR195024: reaction in the MetaNetX namespace

Reaction: p-Coumaryl caffeate + CoA = 4-hydroxycinnamyl alcohol + caffeoyl-CoA
Not balanced or not checked.
Compounds:
- p-Coumaryl caffeate (MNXM1137348; sabiorkM:31745)
- CoA (MNXM727276; chebi:57287), C21H32N7O16P3S, charge -4, SMILES CC(C)(COP(=O)([O-])OP(=O)([O-])OC[C@H]1O[C@@H](N2C=NC3=C2N=CN=C3N)[C@H](O)[C@@H]1OP(=O)([O-])[O-])[C@@H](O)C(=O)NCCC(=O)NCCS
- 4-hydroxycinnamyl alcohol (MNXM1368976; chebi:28386), C9H10O2, charge 0, SMILES OCC=CC1=CC=C(O)C=C1
- caffeoyl-CoA (MNXM1369520; chebi:15518), C30H42N7O19P3S, charge 0, SMILES CC(C)(COP(=O)(O)OP(=O)(O)OC[C@H]1O[C@@H](N2C=NC3=C2N=CN=C3N)[C@H](O)[C@@H]1OP(=O)(O)O)[C@@H](O)C(=O)NCCC(=O)NCCSC(=O)C=CC1=CC=C(O)C(O)=C1
EC numbers: 2.3.1

The same reaction in each source database:
- SABIO-RK 15604: Caffeoyl-CoA + 4-Coumaryl alcohol = Coenzyme A + p-Coumaryl caffeate
